Selected metabolic pathways of the putative novel SAOB unFirm02_FrBGR cluster 2
Quantitative Metaproteomics Highlight the Metabolic Contributions of Uncultured Phylotypes in a Thermophilic Anaerobic Digester. Live H. Hagen, et al. Appl Environ Microbiol. 2017 Jan 15;83(2):e01955-16. PMC5203625, F3

Selected metabolic pathways of the putative novel SAOB unFirm02_FrBGR cluster 2. The pathways are proposed based on genome and proteome comparison, and protein abundances are indicated by color, ranging from high abundance (red) to low abundance (green). All enzymes needed for β-oxidation of fatty acids, in addition to most enzymes associated with the Wood-Ljungdahl pathway, were detected for unFirm02_FrBGR cluster 2 (unFi_c2). Parts of both pathways were also detected for unFirm02_FrBGR cluster 1 (unFi_c1), albeit at a lower detection level (see Fig. S4 in the supplemental material). Only proteins affiliated to the lower part of EMP were represented in the proteome. Acetate kinase (ack) was detected in the genome but not in the proteome. More details on the proteins detected can be found in Table S3, including abbreviations.

Candidate Homo sapiens genes, from OCR of the figure and alias matching: C2, ACY1, FES
